# References for The Pediocin (Pediocin) Family (TC 1.C.24)

Allison, G.E., C. Fremaux, and T.R. Klaenhammer. (1994). Expansion of bacteriocin activity and host range upon complementation of two peptides encoded within the lactacin F operon. J. Bacteriol. 176: 2235-2241.
Diep, D.B., L.S. Håvarstein, and I.F. Nes. (1995). A bacteriocin-like peptide induces bacteriocin synthesis in Lactobacillus plantarum C11. Mol. Microbiol. 18: 631-639.
Drider D., G. Fimland, Y. Héchard, L.M. McMullen, H. Prévost. (2006). The continuing story of class IIa bacteriocins. Microbiol Mol Biol Rev. 70: 564-582.
Ennahar, S., T. Sashihara, K. Sonomoto, and A. Ishizaki. (2000). Class IIa bacteriocins: biosynthesis, structure, and activity. FEMS Microbiol. Rev. 24: 85-106.
Ferchichi, M., J. Frère, K. Mabrouk, and M. Manai. (2001). Lactococcin MMFII, a novel class IIa bacteriocin produced by Lactococcus lactis MMFII, isolated from a Tunisian dairy product. FEMS Microbiol. Lett. 205: 49-55.
Fimland, G., L. Johnsen, L. Axelsson, M.B. Brurberg, I.F. Nes, V.G.H. Eijsink, and J. Nissen-Meyer. (2000). A C-terminal disulfide bridge in pediocin-like bacteriocins renders bacteriocin activity less temperature dependent and is a major determnant of the antimicrobial spectrum. J. Bacteriol. 182: 2643-2648.
Haugen, H.S., P.E. Kristiansen, G. Fimland, and J. Nissen-Meyer. (2008). Mutational analysis of the class IIa bacteriocin curvacin A and its orientation in target cell membranes. Appl. Environ. Microbiol. 74: 6766-6773.
Heng, N.C., G.A. Burtenshaw, R.W. Jack, and J.R. Tagg. (2007). Ubericin A, a class IIa bacteriocin produced by Streptococcus uberis . Appl. Environ. Microbiol. 73: 7763-7766.
Kaiser, A.L. and T.J. Montville. (1996). Purification of the bacteriocin bavaricin MN and characterization of its mode of action against Listeria monocytogenes Scott A cells and lipid vesicles. Appl. Environ. Microbiol. 62: 4529-4535.
Klaenhammer, T.R. (1993). Genetics of bacteriocins produced by lactic acid bacteria. FEMS Microbiol. Rev. 12: 39-85.
Moll, G.N., W.N. Konings, and A.J.M. Driessen. (1999). Bacteriocins: mechanism of membrane insertion and pore formation. Antonie van Leeuwenhoek 76: 185-198.
Naghmouchi, K., D. Drider, R. Hammami, and I. Fliss. (2008). Effect of Antimicrobial Peptides Divergicin M35 and Nisin A on Listeria monocytogenes LSD530 Potassium Channels. Curr. Microbiol. 56: 609-612.
Nes I.F., D.B. Diep, H. Holo H. (2007). Bacteriocin diversity in Streptococcus and Enterococcus. J Bacteriol. 189: 1189-1198.
Nes, I.F., D.B. Diep, L.S. Håvarstein, M.B. Brurberg, V. Eijsink, and H. Holo. (1996). Biosynthesis of bacteriocins in lactic acid bacteria. Antonie van Leeuwenhoek 70: 113-128.
Ríos Colombo, N.S., M.C. Chalón, F.G. Dupuy, C.F. Gonzalez, and A. Bellomio. (2019). The case for class II bacteriocins: a biophysical approach using "suicide probes" in receptor-free hosts to study their mechanism of action. Biochimie. [Epub: Ahead of Print]
Ríos Colombo, N.S., M.C. Chalón, S.A. Navarro, and A. Bellomio. (2018). Pediocin-like bacteriocins: new perspectives on mechanism of action and immunity. Curr. Genet. 64: 345-351.
Sahl, H.-G. and G. Bierbaum. (1998). Lantibiotics: biosynthesis and biological activities of uniquely modified peptides from Gram-positive bacteria. Annu. Rev. Microbiol. 52: 41-79.
Tomita, H., E. Kamei, and Y. Ike. (2008). Cloning and genetic analyses of the bacteriocin 41 determinant encoded on the Enterococcus faecalis pheromone-responsive conjugative plasmid pYI14: a novel bacteriocin complemented by two extracellular components (lysin and activator). J. Bacteriol. 190: 2075-2085.
Venema, K., G. Venema, and J. Kok. (1995). Lactococcal bacteriocins: mode of action and immunity. Trends Microbiol. 3: 299-304.
Venema, K., J. Kok, J.D. Marugg, M.Y. Toonen, A.M. Ledeboer, G. Venema, and M.L. Chikindas. (1995). Functional analysis of the pediocin operon of Pediococcus acidilactici PAC1.0: PedB is the immunity protein and PedD is the precursor processing enzyme. Mol. Microbiol. 17: 515-522.
Zhu, L., J. Zeng, and J. Wang. (2022). Structural Basis of the Immunity Mechanisms of Pediocin-like Bacteriocins. Appl. Environ. Microbiol. 88: e0048122.
Zhu, L., J. Zeng, C. Wang, and J. Wang. (2022). Structural Basis of Pore Formation in the Mannose Phosphotransferase System by Pediocin PA-1. Appl. Environ. Microbiol. 88: e0199221.